Reaction: beta-Hydroxy-L-tyrosyl-[pcp] <-> beta-Keto-L-tyrosyl-[pcp] (SABIO-RK)